Caption: Presumable metabolic pathway of 2-MPC. The parasitic anaerobic carbon metabolism pathway leading to 2-methylpentanoate has been described in detail before.
Paper: 2-Methyl-pentanoyl-carnitine (2-MPC): a urine biomarker for patent Ascaris lumbricoides infection. Ole Lagatie, et al. Sci Rep. 2020;10:15780. PMC7519643, F7
Pathway figure: Presumable metabolic pathway of 2-MPC
